Automatic matches of the figure's words to Homo sapiens gene names (unchecked): GPI, G6PD, RPE, TKT, GAPDH, OGDH

Caption: Expression of genes in carbon, ATP, NADPH metabolism in C. sp. SUN after 48 h. a Glycolysis pathway. b Pentose phosphate pathway. c TCA cycle. Red (upregulated) and blue (downregulated) log2(fold change) values represent the expression in the 3-MA group compared to the control group. See Additional file 1: Table S1 for more details on the RNA-seq data
Paper: Regulatory mechanisms of autophagy on DHA and carotenoid accumulation in Crypthecodinium sp. SUN. Yiming Li, et al. Biotechnol Biofuels Bioprod. 2024;17(NA). PMC10985998, F8
Pathway figure: Expression of genes in carbon, ATP, NADPH metabolism in C
